RABGEF1 (RAB guanine nucleotide exchange factor (GEF) 1)
Signalling relations curated in SPIKE. Organism: Homo sapiens.

Member of: GEFs (family)
Interacts with: RPS27A [PMID 15143060]; GGA3 [PMID 12505986]; AP1G1 (Y2H) [PMID 15143060]; RNF11 (IP) [PMID 15231748, 16189514]; GGA2 [PMID 12505986]; YWHAB (IP) [PMID 15324660, 17353931]; YWHAG (IP) [PMID 15324660, 17353931]; RAB4A (IP) [PMID 16189514]